Equation: (2E,6E)-farnesyl diphosphate = gamma-muurolene + diphosphate
Left side:
- (2E,6E)-farnesyl diphosphate [2-trans,6-trans-farnesyl diphosphate(3−)]: CHEBI:175763; formula C15H25O7P2, charge -3; SMILES CC(C)=CCC/C(C)=C/CC/C(C)=C/COP(=O)([O-])OP(=O)([O-])[O-]
Right side:
- gamma-muurolene [γ-muurolene]: CHEBI:64798; formula C15H24, charge 0; SMILES C=C1CC[C@@H](C(C)C)[C@@H]2C=C(C)CC[C@H]12
- diphosphate [diphosphate(3−)]: CHEBI:33019; formula HO7P2, charge -3; SMILES O=P([O-])([O-])OP(=O)([O-])O
Reaction SMILES (left to right): CC(C)=CCC/C(C)=C/CC/C(C)=C/COP(=O)([O-])OP(=O)([O-])[O-]>>[H][C@@]12C=C(C)CC[C@]1([H])C(=C)CC[C@H]2C(C)C.O=P([O-])([O-])OP(=O)([O-])O
Status: approved, chemically balanced.

Enzymes curated in Swiss-Prot (11 proteins, 5 organisms):
- Badhamia polycephala (Many-headed slime mold) (Physarum polycephalum): TPS1 (P9WEY7; physiological direction left-to-right; experimental; PMID:31839833)
- Boreostereum vibrans (Stereum vibrans): BvCS (A0A3G1HQN7; physiological direction left-to-right; experimental; PMID:27038475)
- Coprinopsis cinerea (strain Okayama-7 / 130 / ATCC MYA-4618 / FGSC 9003) (Inky cap fungus) (Hormographiella aspergillata): COP3 (A8NE23; experimental; PMID:19400802, PMID:20889795)
- Cyclocybe aegerita (Black poplar mushroom) (Agrocybe aegerita): Agr9 (A0A5Q0QMX0; physiological direction left-to-right; experimental; PMID:32233445); Agr8 (A0A5Q0QMX1; physiological direction left-to-right; experimental; PMID:32233445); Agr4 (A0A5Q0QP64; physiological direction left-to-right; experimental; PMID:32233445); Agr1 (A0A5Q0QRJ3; physiological direction left-to-right; experimental; PMID:32233445); Agr3 (A0A5Q0QU70; physiological direction left-to-right; experimental; PMID:32233445)
- Postia placenta (strain ATCC 44394 / Madison 698-R) (Brown rot fungus) (Poria monticola): STS-01 (A0A348B779; physiological direction left-to-right; experimental; PMID:30105900); STS-02 (A0A348B780; physiological direction left-to-right; experimental; PMID:30105900); STS-10 (B8PD44; physiological direction left-to-right; experimental; PMID:30105900)

Literature: PMID:19400802, PMID:20889795

Enzyme classification: EC 4.2.3.126, gamma-muurolene synthase
Cross-references: MetaCyc RXN-8592; KEGG R10005
Rhea entry RHEA:33107.
